Target: SLC35F3
Organism: Homo sapiens
Identifier: Q8IY50
Protein name: Solute carrier family 35 member F3

Regulation collected from pathway and interaction resources:
FOXP3 (Forkhead box protein P3) regulates transcription of SLC35F3 [HTRIdb; PMID 20554955]
Transcription factors without a cited paper, each regulates transcription of SLC35F3: E2F1 [PAZAR, RegNetwork, TRED, DoRothEA confidence A]

Intercellular roles and location: receptor, transmembrane